Equation: 4,4-dimethyl-5alpha-cholest-7-en-3beta-ol + 6 Fe(II)-[cytochrome b5] + 3 O2 + 5 H(+) = 4alpha-carboxy-4beta-methyl-5alpha-cholest-7-ene-3beta-ol + 6 Fe(III)-[cytochrome b5] + 4 H2O
Left side:
- 4,4-dimethyl-5alpha-cholest-7-en-3beta-ol [4,4-dimethyl-5α-cholest-7-en-3β-ol]: CHEBI:16455; formula C29H50O, charge 0; SMILES CC(C)CCC[C@@H](C)[C@H]1CC[C@H]2C3=CC[C@H]4C(C)(C)[C@@H](O)CC[C@]4(C)[C@H]3CC[C@]12C
- 6 x Fe(II)-[cytochrome b5]: GENERIC:10438; reactive part Fe(2+) (CHEBI:29033)
- 3 x O2 [dioxygen]: CHEBI:15379; formula O2, charge 0; SMILES O=O
- 5 x H(+) [hydron]: CHEBI:15378; formula H, charge 1; SMILES [H+]
Right side:
- 4alpha-carboxy-4beta-methyl-5alpha-cholest-7-ene-3beta-ol [3β-hydroxy-4β-methyl-5α-cholest-7-ene-4α-carboxylate]: CHEBI:58387; formula C29H47O3, charge -1; SMILES CC(C)CCC[C@@H](C)[C@H]1CC[C@H]2C3=CC[C@@H]4[C@](C)(CC[C@H](O)[C@@]4(C)C(=O)[O-])[C@H]3CC[C@]12C
- 6 x Fe(III)-[cytochrome b5]: GENERIC:10439; reactive part Fe(3+) (CHEBI:29034)
- 4 x H2O [water]: CHEBI:15377; formula H2O, charge 0; SMILES O
Reaction SMILES (left to right): [H][C@]1([C@]([H])(C)CCCC(C)C)CC[C@@]2([H])C3=CC[C@@]4([H])C(C)(C)[C@@H](O)CC[C@]4(C)[C@@]3([H])CC[C@]12C.[Fe+2].[Fe+2].[Fe+2].[Fe+2].[Fe+2].[Fe+2].O=O.O=O.O=O.[H+].[H+].[H+].[H+].[H+]>>[H][C@@]12CC=C3[C@]([H])(CC[C@@]4(C)[C@@]3([H])CC[C@]4([H])[C@H](C)CCCC(C)C)[C@@]1(C)CC[C@H](O)[C@@]2(C)C(=O)[O-].[Fe+3].[Fe+3].[Fe+3].[Fe+3].[Fe+3].[Fe+3].[H]O[H].[H]O[H].[H]O[H].[H]O[H]
Status: approved, chemically balanced.

Enzymes curated in Swiss-Prot (16 proteins, 11 organisms):
- Arabidopsis thaliana (Mouse-ear cress): SMO1-3 (F4JLZ6; by similarity); SMO1-2 (Q1EC69; by similarity); SMO1-1 (Q8L7W5; experimental; PMID:14653780); SMO2-2 (Q8VWZ8; experimental; PMID:11707264); SMO2-1 (Q9ZW22; experimental; PMID:11707264)
- Candida albicans (strain SC5314 / ATCC MYA-2876) (Yeast): ERG25 (O59933; physiological direction left-to-right; curator inference; PMID:10783002)
- Danio rerio (Zebrafish) (Brachydanio rerio): msmo1 (Q7ZW77; by similarity)
- Dictyostelium discoideum (Social amoeba): DDB_G0270946 (Q55D52); DDB_G0269788 (Q55D54)
- Gallus gallus (Chicken): MSMO1 (Q5ZLL6; by similarity)
- Homo sapiens (Human): MSMO1 (Q15800; physiological direction left-to-right; by similarity)
- Macaca fascicularis (Crab-eating macaque) (Cynomolgus monkey): MSMO1 (Q4R4Q4; physiological direction left-to-right; by similarity)
- Mus musculus (Mouse): Msmo1 (Q9CRA4; physiological direction left-to-right; by similarity)
- Pongo abelii (Sumatran orangutan) (Pongo pygmaeus abelii): MSMO1 (Q5R574; physiological direction left-to-right; by similarity)
- Rattus norvegicus (Rat): Msmo1 (O35532; physiological direction left-to-right; curator inference; PMID:7228857)
- Sus scrofa (Pig): MSMO1 (Q6UGB2; physiological direction left-to-right; by similarity)

Literature: PMID:4383278, PMID:7430141, PMID:4234469, PMID:3949790, PMID:7228857, PMID:5791927

Enzyme classification: EC 1.14.18.9, 4alpha-methylsterol monooxygenase
Gene Ontology function: GO:0000254 C-4 methylsterol oxidase activity
Cross-references: MetaCyc RXN-13188; KEGG R10057
Comment: Multi-step reaction: RHEA:55224 + RHEA:55228 + RHEA:55232
Rhea entry RHEA:55220.
